Sun1 (MGI:MGI:1924303)
Organism: Mus musculus
Type: Gene Ontology causal activity model

Annotated activities:
- Sun1 acts causally upstream of or within nuclear envelope organization [GO_REF:0000008]
- Sun1 acts causally upstream of or within meiotic attachment of telomere to nuclear envelope (occurs in cellular_component; occurs in spermatocyte) [PMID 30718482]
- Sun1 acts causally upstream of or within homologous chromosome pairing at meiosis [PMID 24589552]
- Sun1 has protein binding; input Syne1 [PMID 16079285]
- Sun1 has protein binding; input Tsnax [PMID 12036294]
- Sun1 has protein binding; input Lmna [PMID 16380439]
Other statements:
- Sun1 (located in acrosomal membrane) [PMID 20711465]
- Sun1 (located in chromosome, telomeric region) [PMID 28031483]
- Sun1 (located in cytoplasm) [PMID 12036294]
- Sun1 (located in membrane) [PMID 16380439]
- Sun1 (located in not nucleolus) [PMID 12036294]
- Sun1 (located in nuclear envelope (part of spermatocyte)) [PMID 24062341]
- Sun1 (located in nuclear envelope) [PMID 16380439]
- Sun1 (located in nuclear envelope) [PMID 30718482]
- Sun1 (located in nuclear inner membrane) [PMID 16380439]
- Sun1 (located in nucleus) [PMID 12036294]